Category: Sphingomyelin phosphodiesterase
Organism: Homo sapiens
Source: scConnect, family

Members (6):
- SMPD1, SMPD2, SMPD3, SMPD4, SMPDL3A, SMPDL3B